KLF16 (KLF transcription factor 16)
Homo sapiens, TRRUST v2

Content: regulatory links found by sentence-based text mining and checked by hand

Repressed targets (1):
- CDKN1A (cyclin dependent kinase inhibitor 1A): PMID 16172401
